skeletal homeostasis enabled by ncoa3 (D.rerio)
GO-CAM causal activity model. Organism: Danio rerio.

Activities:
1. activity of ncoa3 [mutant phenotype: PMID 33326993]
   is causally upstream of or within regulation of bone mineralization [mutant phenotype: PMID 33326993]

Gene products: ncoa3